Reaction: CO2 + dioleoyl phosphatidylethanolamine = H(+) + 1,2-di-(9Z)-octadecenoyl-sn-glycero-3-phospho-L-serine
Mass and charge balanced.

The same reaction in each source database:
- SABIO-RK: Dioleoyl phosphatidylserine = CO2 + Dioleoyl phosphatidylethanolamine

Names: phosphatidylserine decarboxylase
EC numbers: 4.1.1.65 (phosphatidylserine decarboxylase)
Source identifiers: SABIO-RK 15690
MetaNetX MNXR195088
